Xylose Metabolism in Saccharomyces cerevisiae
Subsystem of Herrgård2008_MetabolicNetwork_Yeast (BioModels MODEL0072364382), a genome-scale metabolic model of Saccharomyces cerevisiae. It holds 3 reactions.

- H+ + NADPH + D-Xylose <-> NADP+ + Xylitol in the cytoplasm. xylose reductase (EC 1.1.1.21), no gene assigned.
- NAD+ + Xylitol <-> H+ + NADH + D-Xylulose in the cytoplasm. xylitol dehydrogenase (D-xyulose-forming) (EC 1.1.1.9), no gene assigned.
- ATP + D-Xylulose <-> ADP + H+ + D-Xylulose 5-phosphate in the cytoplasm. xylulokinase (EC 2.7.1.17), no gene assigned.